A biochemical reaction

Equation
KDO2-lipid A + 2-Oxoglutarate + Oxygen <=> (S)-2-Hydroxymyristate-modified lipid A + Succinate + CO2

Compounds
Oxygen (C00007, O2)
CO2 (C00011, CO2)
2-Oxoglutarate (C00026, C5H6O5)
Succinate (C00042, C4H6O4)
KDO2-lipid A (C06026, C110H202N2O39P2)
(S)-2-Hydroxymyristate-modified lipid A (C22003, C110H202N2O40P2)

Substrate-product pairs
KDO2-lipid A / (S)-2-Hydroxymyristate-modified lipid A (RC03566)

Pathways
Lipopolysaccharide biosynthesis (map00540)

Name of this reaction: KDO2-lipid-A,2-oxoglutarate:oxygen oxidoreductase (ester-linked acyl 2-hydroxylase)
KEGG reaction R12210

Enzymes
(EC 1.14.11.-)

Orthologs
beta-hydroxylase (lpxO, K12979)

Comment
a type of Fe2+/alpha-ketoglutarate-dependent reaction
